A drug

## Properties
Formula: C149H234N40O47S
Exact mass: 3367.6871
Mol weight: 3369.76
Type: Peptide
Sequence: DLSKQMEEEA VRLFIEWLKN GGPSSGAPPP S

## Efficacy
Antihypoglycemia, Glucagon-like peptide 1 (GLP-1) receptor antagonist

## Targets
GLP1R

## Pathways of the targets
Neuroactive ligand-receptor interaction (hsa04080)
Insulin secretion (hsa04911)

This drug is Avexitide (USAN/INN).
KEGG drug D11418

## Classification
Target-based classification of drugs > G Protein-coupled receptors > Secretin receptor family > Glucagon > GLP1R

## Comment
Treatment of post-bariatric hypoglycemia (PBH)

## Cross-references
CAS: 133514-43-9
PubChem: 384585395
